Organism: Homo sapiens

Regulation collected from pathway and interaction resources:
AR (Androgen receptor) regulates transcription of [this gene product] [HTRIdb; PMID 20610535]

Intercellular roles and location: intracellular

Target: LONP2
Identifier: Q86WA8
Protein name: Lon protease homolog 2, peroxisomal